Pathway figure: Model of the cellular response to cadmium stress
Paper: The Yeast Ubiquitin Ligase SCFMet30 Regulates Heavy Metal Response. James L. Yen, et al. Mol Biol Cell. 2005 Apr;16(4):1872-1882. PMC1073668, F7
Candidate Homo sapiens genes, from OCR of the figure and alias matching: CDC34, CHEK2, CD2, ATR

Caption: Model of the cellular response to cadmium stress. Cadmium blocks Met4 ubiquitination, which leads to Met4 activation. Active Met4 induces glutathione synthesis, biosynthesis of sulfur amino acids, and a cell cycle arrest. Cadmium also activates the cell cycle checkpoint kinase Rad53 as well as a so far unidentified cell cycle arrest pathway.
